Gene expression of smad7 by R-smad:smad4 ( TGF-beta_super_family_signaling_pathway(canonical) )

Organism: Homo sapiens
Source: INOH (Pathway Commons 12)

Evidence (PubMed): 11057902

Steps in order:

Step 1: Translocation
Equation: Smad7 (IGS_0000040) (RNA) [nucleus] → Smad7 (IGS_0000040) (RNA) [cytosol]
Evidence (PubMed): 11057902
Next: step 2

Step 2: Translation
Template: Smad7 (IGS_0000040) (RNA) [cytosol]
Product: Smad7 [extrinsic component of cytoplasmic side of plasma membrane]
Where:
  Smad7: any of SMAD7
Evidence (PubMed): 11057902

Participating genes (2): IGS_0000040, SMAD7